Serotonin (part 2 of 2)
Homo sapiens, Comparative Toxicogenomics Database, MeSH D012701

- Cyproheptadine inhibits the reaction [Serotonin results in increased cell population proliferation], in Cells, Cultured (PMID 99848)
- Metergoline inhibits the reaction [Serotonin results in increased cell population proliferation], in Lung, Cell Line, Tumor (PMID 8221698)
- Methiothepin inhibits the reaction [Serotonin results in increased cell population proliferation], in Lung, Cell Line, Tumor (PMID 8221698)
- Morphine inhibits the reaction [Serotonin results in increased cell population proliferation], in Cells, Cultured (PMID 99848)
- Serotonin results in decreased cell population proliferation, in Skin, Melanocytes, Cells, Cultured (PMID 12767050)
- Serotonin results in increased cell population proliferation, in Fibroblasts (PMID 99848)
- Serotonin results in increased cell population proliferation, in Lung, Cell Line, Tumor (PMID 8221698)
- Serotonin results in increased cell population proliferation, in Skin, Melanocytes, Cells, Cultured (PMID 12767050)
- tipindole inhibits the reaction [Serotonin results in increased cell population proliferation], in Cells, Cultured (PMID 99848)
- Serotonin promotes the reaction [[psilocin results in increased activity of HTR4 protein] which results in increased heart contraction], in Heart Atria (PMID 38876450)
- Serotonin promotes the reaction [[Psilocybin results in increased activity of HTR4 protein] which results in increased heart contraction], in Heart Atria (PMID 38876450)
- Serotonin results in decreased membrane lipid catabolic process, in Blood Platelets, Membranes (PMID 8904762)
- [bisphenol F affects metabolic process] which affects the abundance of Serotonin, in Colon (PMID 34774955)
- lomerizine inhibits the reaction [Serotonin results in increased monoatomic ion transport], in HEK293 Cells (PMID 19783864)
- Serotonin results in increased monoatomic ion transport, in HEK293 Cells (PMID 19783864)
- Serotonin results in increased negative regulation of ion transmembrane transporter activity, in Astrocytes, Cells, Cultured (PMID 12485400)
- [Serotonin results in increased negative regulation of ion transmembrane transporter activity] which results in decreased uptake of 1-Methyl-4-phenylpyridinium, in Astrocytes, Cells, Cultured (PMID 12485400)
- [alanyl-tyrosyl-prolyl-glycyl-lysyl-phenylalanine results in increased platelet aggregation] which results in increased secretion of Serotonin, in Blood (PMID 19814731)
- Apigenin inhibits the reaction [[alanyl-tyrosyl-prolyl-glycyl-lysyl-phenylalanine results in increased platelet aggregation] which results in increased secretion of Serotonin], in Blood (PMID 19814731)
- Apigenin inhibits the reaction [[F2 protein results in increased platelet aggregation] which results in increased secretion of Serotonin], in Blood (PMID 19814731)
- Apigenin inhibits the reaction [[TFLLRNPNDK-NH2 results in increased platelet aggregation] which results in increased secretion of Serotonin], in Blood (PMID 19814731)
- [F2 protein results in increased platelet aggregation] which results in increased secretion of Serotonin, in Blood (PMID 19814731)
- Genistein inhibits the reaction [[alanyl-tyrosyl-prolyl-glycyl-lysyl-phenylalanine results in increased platelet aggregation] which results in increased secretion of Serotonin], in Blood (PMID 19814731)
- Genistein inhibits the reaction [[F2 protein results in increased platelet aggregation] which results in increased secretion of Serotonin], in Blood (PMID 19814731)
- Genistein inhibits the reaction [[TFLLRNPNDK-NH2 results in increased platelet aggregation] which results in increased secretion of Serotonin], in Blood (PMID 19814731)
- [Ketanserin co-treated with Serotonin] affects the reaction [Citalopram inhibits the reaction [convulxin results in increased platelet aggregation]], in Blood Platelets (PMID 30592962)
- [Ketanserin co-treated with Serotonin] inhibits the reaction [convulxin results in increased platelet aggregation], in Blood Platelets (PMID 30592962)
- Quercetin inhibits the reaction [[alanyl-tyrosyl-prolyl-glycyl-lysyl-phenylalanine results in increased platelet aggregation] which results in increased secretion of Serotonin], in Blood (PMID 19814731)
- Quercetin inhibits the reaction [[F2 protein results in increased platelet aggregation] which results in increased secretion of Serotonin], in Blood (PMID 19814731)
- Quercetin inhibits the reaction [[TFLLRNPNDK-NH2 results in increased platelet aggregation] which results in increased secretion of Serotonin], in Blood (PMID 19814731)
- [TFLLRNPNDK-NH2 results in increased platelet aggregation] which results in increased secretion of Serotonin, in Blood (PMID 19814731)
- calphostin C inhibits the reaction [Serotonin results in increased positive regulation of interleukin-6 production], in Aorta, Muscle, Smooth, Vascular, Myocytes, Smooth Muscle (PMID 11076827)
- Ketanserin inhibits the reaction [Serotonin results in increased positive regulation of interleukin-6 production], in Aorta, Muscle, Smooth, Vascular, Myocytes, Smooth Muscle (PMID 11076827)
- sarpogrelate inhibits the reaction [Serotonin results in increased positive regulation of interleukin-6 production], in Aorta, Muscle, Smooth, Vascular, Myocytes, Smooth Muscle (PMID 11076827)
- [Serotonin binds to and results in increased activity of HTR2A protein] which results in increased positive regulation of interleukin-6 production, in Aorta, Muscle, Smooth, Vascular, Myocytes, Smooth Muscle (PMID 11076827)
- Serotonin results in increased positive regulation of interleukin-6 production, in Aorta, Muscle, Smooth, Vascular, Myocytes, Smooth Muscle (PMID 11076827)
- [Serotonin results in increased expression of ACAT1 protein] which results in increased positive regulation of macrophage derived foam cell differentiation, in Monocytes, Cells, Cultured (PMID 16157345)
- N-(2-(4-(2-methoxyphenyl)-1-piperazinyl)ethyl)-N-(2-pyridinyl)cyclohexanecarboxamide inhibits the reaction [[Serotonin results in increased activity of HTR1A protein] which results in increased positive regulation of phospholipase C-activating G protein-coupled receptor signaling pathway], in CHO Cells (PMID 31323226)
- [Serotonin results in increased activity of HTR1A protein] which results in increased positive regulation of phospholipase C-activating G protein-coupled receptor signaling pathway, in CHO Cells (PMID 31323226)
- [Glucose results in increased positive regulation of serotonin secretion] which results in increased export of Serotonin, in Colon, Caco-2 Cells (PMID 28192456)
- homoeriodictyol inhibits the reaction [[Glucose results in increased positive regulation of serotonin secretion] which results in increased export of Serotonin], in Colon, Caco-2 Cells (PMID 28192456)
- sarpogrelate inhibits the reaction [Serotonin results in increased positive regulation of triglyceride biosynthetic process], in Hep G2 Cells (PMID 27133527)
- Serotonin results in increased positive regulation of triglyceride biosynthetic process, in Hep G2 Cells (PMID 27133527)
- Sirolimus inhibits the reaction [Serotonin results in increased positive regulation of triglyceride biosynthetic process], in Hep G2 Cells (PMID 27133527)
- sarpogrelate inhibits the reaction [Serotonin results in increased positive regulation of vascular associated smooth muscle cell proliferation], in Muscle, Smooth, Vascular, Cells, Cultured (PMID 24650663)
- Serotonin results in increased positive regulation of vascular associated smooth muscle cell proliferation, in Muscle, Smooth, Vascular, Cells, Cultured (PMID 24650663)
- Serotonin results in increased positive regulation of vasoconstriction, in Umbilical Arteries (PMID 29580985)
- Serotonin results in increased positive regulation of vasoconstriction, in Subcutaneous Tissue, Arteries (PMID 30033381)
- titanium dioxide promotes the reaction [Serotonin results in increased positive regulation of vasoconstriction], in Subcutaneous Tissue, Arteries (PMID 30033381)
- tributyltin affects the reaction [Serotonin results in increased positive regulation of vasoconstriction], in Umbilical Arteries (PMID 29580985)
- GSK3B affects the reaction [Serotonin results in increased regulation of cell size], in Pulmonary Artery, Myocytes, Smooth Muscle (PMID 20190034)
- RPS6 affects the reaction [Serotonin results in increased regulation of cell size], in Pulmonary Artery, Myocytes, Smooth Muscle (PMID 20190034)
- Serotonin results in increased regulation of cell size, in Pulmonary Artery, Myocytes, Smooth Muscle (PMID 20190034)
- Carbidopa inhibits the reaction [[Carbon Tetrachloride affects serotonin metabolic process] which results in increased abundance of Serotonin], in Liver, Cell Line, Intracellular Space (PMID 35202708)
- Carbidopa inhibits the reaction [[Cisplatin affects serotonin metabolic process] which results in increased abundance of Serotonin], in Kidney Tubules, Proximal, Cell Line (PMID 34560070)
- [Carbon Tetrachloride affects serotonin metabolic process] which results in increased abundance of Serotonin, in Liver, Cell Line, Intracellular Space (PMID 35202708)
- [Cisplatin affects serotonin metabolic process] which results in increased abundance of Serotonin, in Kidney Tubules, Proximal, Cell Line (PMID 34560070)
- Clorgyline promotes the reaction [[Carbon Tetrachloride affects serotonin metabolic process] which results in increased abundance of Serotonin], in Liver, Cell Line, Intracellular Space (PMID 35202708)
- Clorgyline promotes the reaction [[Cisplatin affects serotonin metabolic process] which results in increased abundance of Serotonin], in Kidney Tubules, Proximal, Cell Line (PMID 34560070)
- [sarpogrelate co-treated with Carbidopa] inhibits the reaction [[Cisplatin affects serotonin metabolic process] which results in increased abundance of Serotonin], in Kidney Tubules, Proximal, Cell Line (PMID 34560070)
- sarpogrelate inhibits the reaction [[Carbon Tetrachloride affects serotonin metabolic process] which results in increased abundance of Serotonin], in Liver, Cell Line, Intracellular Space (PMID 35202708)
- sarpogrelate inhibits the reaction [[Cisplatin affects serotonin metabolic process] which results in increased abundance of Serotonin], in Kidney Tubules, Proximal, Cell Line (PMID 34560070)
- [sodium arsenite affects serotonin metabolic process] which results in decreased abundance of Serotonin, in Hep G2 Cells (PMID 38734222)
- [6-hydroxy-5-((p- sulfophenyl)azo)-2-naphthalenesulfonic acid disodium salt results in increased serotonin secretion] which results in increased secretion of Serotonin, in Pancreas, Cell Line, Tumor (PMID 36539404)
- [Allura Red AC Dye results in increased serotonin secretion] which results in increased secretion of Serotonin, in Pancreas, Cell Line, Tumor (PMID 36539404)
- [brilliant blue results in increased serotonin secretion] which results in increased secretion of Serotonin, in Pancreas, Cell Line, Tumor (PMID 36539404)
- [Butyric Acid results in increased serotonin secretion] which results in increased secretion of Serotonin, in Pancreas, Cell Line, Tumor (PMID 36539404)
- [Tartrazine results in increased serotonin secretion] which results in increased secretion of Serotonin, in Pancreas, Cell Line, Tumor (PMID 36539404)
- triptolide inhibits the reaction [[Allura Red AC Dye results in increased serotonin secretion] which results in increased secretion of Serotonin], in Pancreas, Cell Line, Tumor (PMID 36539404)
- 4-Aminopyridine affects the reaction [Eugenol inhibits the reaction [Serotonin results in increased vasoconstriction]], in Umbilical Arteries (PMID 35318036)
- 4-Aminopyridine promotes the reaction [Farnesol analog inhibits the reaction [Serotonin results in increased vasoconstriction]], in Umbilical Veins (PMID 37816450)
- barium chloride promotes the reaction [Farnesol analog inhibits the reaction [Serotonin results in increased vasoconstriction]], in Umbilical Veins (PMID 37816450)
- bisphenol A affects the reaction [Serotonin results in increased vasoconstriction], in Umbilical Cord, Arteries (PMID 36385337)
- Calcium deficiency inhibits the reaction [Serotonin results in increased vasoconstriction], in Umbilical Veins (PMID 37816450)
- Eugenol inhibits the reaction [Serotonin results in increased vasoconstriction], in Umbilical Arteries (PMID 35318036)
- Farnesol analog inhibits the reaction [Serotonin results in increased vasoconstriction], in Umbilical Veins (PMID 37816450)
- Glyburide affects the reaction [Eugenol inhibits the reaction [Serotonin results in increased vasoconstriction]], in Umbilical Arteries (PMID 35318036)
- Glyburide affects the reaction [Farnesol analog inhibits the reaction [Serotonin results in increased vasoconstriction]], in Umbilical Veins (PMID 37816450)
- Ketanserin affects the reaction [Serotonin results in increased vasoconstriction], in Mammary Glands, Human, Arteries (PMID 27079619)
- Mifepristone affects the reaction [Serotonin results in increased vasoconstriction], in Umbilical Arteries (PMID 21757059)
- Nifedipine inhibits the reaction [Serotonin results in increased vasoconstriction], in Umbilical Arteries (PMID 35321852)
- Nifedipine promotes the reaction [tetrabromobisphenol A inhibits the reaction [Serotonin results in increased vasoconstriction]], in Umbilical Arteries (PMID 35321852)
- Nitroprusside inhibits the reaction [Serotonin results in increased vasoconstriction], in Umbilical Arteries (PMID 35321852)
- Nitroprusside promotes the reaction [tetrabromobisphenol A inhibits the reaction [Serotonin results in increased vasoconstriction]], in Umbilical Arteries (PMID 35321852)
- N-Methyl-3,4-methylenedioxyamphetamine affects the reaction [Serotonin results in increased vasoconstriction], in Mammary Glands, Human, Arteries (PMID 27079619)
- Serotonin results in increased vasoconstriction, in Umbilical Arteries (PMID 21757059, 35318036, 35321852)
- Serotonin results in increased vasoconstriction, in Meningeal Arteries (PMID 9862247)
- Serotonin results in increased vasoconstriction, in Mammary Arteries (PMID 15770431, 9131289)
- Serotonin results in increased vasoconstriction, in Mammary Glands, Human, Arteries (PMID 27079619)
- Serotonin results in increased vasoconstriction, in Umbilical Veins (PMID 37816450)
- Serotonin results in increased vasoconstriction, in Umbilical Cord, Arteries (PMID 36385337)
- Sertraline inhibits the reaction [Serotonin results in increased vasoconstriction], in Mammary Arteries (PMID 15770431)
- tetrabromobisphenol A inhibits the reaction [Serotonin results in increased vasoconstriction], in Umbilical Arteries (PMID 35321852)
- Tetraethylammonium affects the reaction [Eugenol inhibits the reaction [Serotonin results in increased vasoconstriction]], in Umbilical Arteries (PMID 35318036)
- Tetraethylammonium affects the reaction [Farnesol analog inhibits the reaction [Serotonin results in increased vasoconstriction]], in Umbilical Veins (PMID 37816450)
- Nifedipine promotes the reaction [Serotonin results in increased vasodilation], in Forearm, Blood Vessels (PMID 10533616)
- Serotonin results in increased vasodilation, in Forearm, Blood Vessels (PMID 10533616)
